Left side:
- oxalate [oxalate(2−)] (inside): CHEBI:30623; formula C2O4, charge -2; SMILES O=C([O-])C(=O)[O-]
- formate (outside): CHEBI:15740; formula CHO2, charge -1; SMILES O=C[O-]
Right side:
- oxalate [oxalate(2−)] (outside): CHEBI:30623; formula C2O4, charge -2; SMILES O=C([O-])C(=O)[O-]
- formate (inside): CHEBI:15740; formula CHO2, charge -1; SMILES O=C[O-]
Reaction SMILES (left to right): O=C([O-])C(=O)[O-].[H]C(=O)[O-]>>O=C([O-])C(=O)[O-].[H]C(=O)[O-]
Status: approved, transport across a membrane, chemically balanced.

Enzymes curated in Swiss-Prot (2 proteins, 2 organisms):
- Mus musculus (Mouse): Slc26a6, Solute carrier family 26 member 6 (Q8CIW6; experimental; PMID:12119287)
- Homo sapiens (Human): SLC26A6, Solute carrier family 26 member 6 (Q9BXS9; by similarity)

Literature: PMID:12119287

These participants make up RHEA:72271: oxalate(in) + formate(out) = oxalate(out) + formate(in)
Cross-references: MetaCyc TRANS-RXN-213
